# amiloride-sensitive sodium channel subunit gamma
KEGG ortholog K04827
Symbol: SCNN1G, ENACG

[Pathways]
- Taste transduction (map04742)
- Aldosterone-regulated sodium reabsorption (map04960)

[Diseases]
- Liddle syndrome (H00242)
- Renal tubular acidosis type 4 (H00243)
- Bronchiectasis with or without elevated sweat chloride (H00892)
- High blood pressure (H01633)
- Renal tubular acidosis (H02310)

[Functional classification]
- KEGG Orthology (KO) > Brite Hierarchies > Protein families: signaling and cellular processes > Ion channels
- Ion channels > Ligand-gated channels > Epithelial sodium channel (ENaC)

[Genes in model organisms]
- Homo sapiens (human): SCNN1G
- Mus musculus (house mouse): Scnn1g
- Rattus norvegicus (rat): Scnn1g

[Cross-references]
- GO: 0015280
- TC: 1.A.6.1.1

[References]
- Voilley N et al. Cloning, chromosomal localization, and physical linkage of the beta and gamma subunits (SCNN1B and SCNN1G) of the human epithelial amiloride-sensitive sodium channel. Genomics 28:560-5 (1995) PMID:7490094
